Organism: Homo sapiens
Source: CORUM
Cell line: epithelium
Purification: anti tag coimmunoprecipitation
Reference: PMID 15084259

Subunits (3):
- SMAD3 (SMAD family member 3): Mothers against decapentaplegic homolog 3
- FOXO4 (forkhead box O4): Forkhead box protein O4
- SMAD4 (SMAD family member 4): Mothers against decapentaplegic homolog 4

Complex: SMAD3-SMAD4-FOXO4 complex
Endogenous FoxO1, FoxO3, and FoxO4 bind to endogenous Smad2/3 and Smad4. Formation of these complexes was absolutely dependent on TGF-beta stimulation, as was the formation of a Smad2/3-Smad4 complex.
Functions: DNA binding; nucleus; regulation of DNA-templated transcription; transforming growth factor beta receptor signaling pathway; regulation of RNA biosynthetic process
